Pathway figure: Scheme of engagement of ERK pathway by BLU
Paper: Tumor suppressor BLU exerts growth inhibition by blocking ERK signaling and disrupting cell cycle progression through RAS pathway interference. Xiangning Zhang, et al. Int J Clin Exp Pathol. 2018;11(1):158-168. PMC6957978, F5
Text mining of the figure suggests these Homo sapiens genes: ZMYND10, CYCS, CD1A, HRAS, EIF2AK3, MAPK3, MAPK1

Caption: Scheme of engagement of ERK pathway by BLU. The tumor suppressor BLU was re-expressed by viral transduction or gene transfection. The expression of BLU inhibited the phosphorylation of ERK that was catalyzed by an upstream kinase(s), which opposed the effect of RAS proteins. Next, the activity of the CCND1 and CCNB1 gene promoters was down-regulated, leading to reduced expression of cyclins D1 and B1, and induction of G1 cell cycle arrest. It remains to be elucidated whether reduced proportions of cells in the G2/M phase of the cell cycle was related to the change of cyclin B1 level.
